CHD7: pathway-derived functional interactions
Reactome functional interaction network. Organism: Homo sapiens.

- CHD7 is acted on by [expression control] E2F1.
- CHD7 is functionally linked, without direction, to [same complex, shared input] NLK, PPARG, SETDB1.